Reaction: Glycine + Lithocholoyl-CoA <-> Coenzyme A + Glycolithocholate (SABIO-RK)

Rattus norvegicus: bile acid-CoA:amino acid N-acyltransferase (EC 2.3.1.65).
  - Glycine + Lithocholoyl-CoA => Glycolithocholate + Coenzyme A; rate law Michaelis-Menten; pH 7.2, 30 °C; concentration(Lithocholoyl-CoA) 1e-05 to 0.0001 M, concentration(Glycine) 0.1 M, Km(Lithocholoyl-CoA) 1.2e-05 M, Vmax 8.767e-05 mol s^-1 g^-1